Ortholog: DNA end-binding protein Ku
KEGG ortholog K10979
Symbol: ku

[Pathways]
  Non-homologous end-joining (map03450)

[Functional classification]
  KEGG Orthology (KO) > Brite Hierarchies > Protein families: genetic information processing > DNA repair and recombination proteins
  DNA repair and recombination proteins > Prokaryotic type > DSBR (double strand breaks repair) > NHEJ (non-homologous end-joining) > Two-component NHEJ DNA repair complex

[Genes in model organisms]
  Bacillus subtilis subsp. subtilis 168: ykoV
  Mycobacterium tuberculosis H37Rv: mku
  Pseudomonas aeruginosa PAO1: PA2150

[Cross-references]
  COG: COG1273

[References]
  Doherty AJ et al. Identification of bacterial homologues of the Ku DNA repair proteins. FEBS Lett 500:186-8 (2001) doi:10.1016/S0014-5793(01)02589-3
  Wang ST et al. The forespore line of gene expression in Bacillus subtilis. J Mol Biol 358:16-37 (2006) doi:10.1016/j.jmb.2006.01.059
